Biotin biosynthesis in Rhodopseudomonas palustris (strain BisB18)

Class: Cofactor biosynthesis

Sub-pathway: biotin from 7,8-diaminononanoate
Step 1 of 2: ATP-dependent dethiobiotin synthetase BioD, gene bioD (RPC_2098), UniProt Q216N4, EC 6.3.3.3
  (7R,8S)-7,8-diammoniononanoate + CO2 + ATP = (4R,5S)-dethiobiotin + ADP + phosphate + 3 H(+) [RHEA:15805]
  Cofactors: Mg(2+)
  Location: Cytoplasm
  Function: Catalyzes a mechanistically unusual reaction, the ATP-dependent insertion of CO2 between the N7 and N8 nitrogen atoms of 7,8-diaminopelargonic acid (DAPA, also called 7,8-diammoniononanoate) to form a ureido ring.
  Evidence for the pathway: by sequence model
Step 2 of 2: Biotin synthase, gene bioB (RPC_3236), UniProt Q212A8, EC 2.8.1.6
  (4R,5S)-dethiobiotin + (sulfur carrier)-SH + 2 reduced [2Fe-2S]-[ferredoxin] + 2 S-adenosyl-L-methionine = (sulfur carrier)-H + biotin + 2 5'-deoxyadenosine + 2 L-methionine + 2 oxidized [2Fe-2S]-[ferredoxin] [RHEA:22060]
  Cofactors: [4Fe-4S] cluster, [2Fe-2S] cluster
  Function: Catalyzes the conversion of dethiobiotin (DTB) to biotin by the insertion of a sulfur atom into dethiobiotin via a radical-based mechanism.
  Evidence for the pathway: by sequence model
